RAB34
Organism: Homo sapiens
Identifier: P0DI83
Protein name: Ras-related protein Rab-34, isoform NARR

Regulation collected from pathway and interaction resources:
- SRC (Proto-oncogene tyrosine-protein kinase Src) acts on RAB34 [PhosphoSite; PMID 29622794]
- TGFBR1 (TGF-beta receptor type-1) acts on RAB34 [HPRD, PhosphoPoint; PMID 15761153]
- AR (Androgen receptor) regulates transcription of RAB34 [HTRIdb; PMID 20610535]
- hsa-miR-9 targets the mRNA of RAB34 [miRTarBase; PMID 19531230, 23627607]

Intercellular roles and location: intracellular